Pyridoxal 5'-phosphate salvage in Salmonella newport (strain SL254)

Class: Cofactor metabolism

Sub-pathway: pyridoxal 5'-phosphate from pyridoxamine 5'-phosphate
Step 1 of 1: Pyridoxine/pyridoxamine 5'-phosphate oxidase, gene pdxH (SNSL254_A1558), UniProt B4T585, EC 1.4.3.5
  pyridoxamine 5'-phosphate + O2 + H2O = pyridoxal 5'-phosphate + H2O2 + NH4(+) [RHEA:15817]
  pyridoxine 5'-phosphate + O2 = pyridoxal 5'-phosphate + H2O2 [RHEA:15149]
  Cofactors: FMN
  Function: Catalyzes the oxidation of either pyridoxine 5'-phosphate (PNP) or pyridoxamine 5'-phosphate (PMP) into pyridoxal 5'-phosphate (PLP).
  Evidence for the pathway: by sequence model

Sub-pathway: pyridoxal 5'-phosphate from pyridoxine 5'-phosphate
Step 1 of 1: Pyridoxine/pyridoxamine 5'-phosphate oxidase, gene pdxH (SNSL254_A1558), UniProt B4T585, EC 1.4.3.5
  pyridoxamine 5'-phosphate + O2 + H2O = pyridoxal 5'-phosphate + H2O2 + NH4(+) [RHEA:15817]
  pyridoxine 5'-phosphate + O2 = pyridoxal 5'-phosphate + H2O2 [RHEA:15149]
  Cofactors: FMN
  Evidence for the pathway: by sequence model
